L-lyxose degradation

Organisms with evidence: Escherichia coli str. K-12 substr. MG1655
Source: MetaCyc

Steps:
1. β-L-lyxopyranose <=> L-xylulose (EC 5.1.3.-; LYXISOM-RXN)
   enzyme: L-lyxose isomerase [Escherichia coli], encoded by rhaA (b3903); located in cytosol
2. L-xylulose + ATP => H+ + L-xylulose 5-phosphate + ADP (EC 2.7.1.53; LYXK-RXN)
   enzyme: L-xylulose kinase [Escherichia coli], encoded by lyxK (b3580); cofactors: Mg2+; activated by glutathione; inhibited by ATP; located in cytosol
3. L-xylulose 5-phosphate => L-ribulose 5-phosphate (EC 5.1.3.22; LXULRU5P-RXN)
   enzyme: L-ribulose-5-phosphate 3-epimerase [Escherichia coli], encoded by ulaE (b4197); located in cytosol
4. L-ribulose 5-phosphate <=> D-xylulose 5-phosphate (EC 5.1.3.4; RIBULPEPIM-RXN)
   enzyme: L-ribulose-5-phosphate 4-epimerase [Escherichia coli], encoded by araD (b0061); cofactors: Zn2+; located in cytosol
   enzyme: L-ribulose-5-phosphate 4-epimerase [Escherichia coli], encoded by sgbE (b3583), ulaF (b4198); located in cytosol

Genes (6): rhaA, lyxK, ulaE, araD, sgbE, ulaF

Identifier: LYXMET-PWY
Synonyms: L-lyxose metabolism
Pathway class: Sugar Degradation
Part of: superpathway of pentose and pentitol degradation
Linked pathways: D-xylulose 5-phosphate -> pentose phosphate pathway (non-oxidative branch) I
Expected taxonomic range: Bacteria
Key reactions: L-lyxose isomerase
